CAMSAP1 (calmodulin regulated spectrin-associated protein 1)
Signalling relations curated in SPIKE. Organism: Homo sapiens.

- Interacts with: SMAD9 (Y2H) [PMID 15231748]; SMAD1 (Y2H) [PMID 15231748]; SKIL (Y2H) [PMID 15231748]